Pathway figure: Phosphatase and Tensin Homologue deleted on Chromosome 10: Extending its PTENtacles
Paper: Phosphatase and Tensin Homologue deleted on Chromosome 10: Extending its PTENtacles. Bangyan L. Stiles. Int J Biochem Cell Biol. ;41(4):757-761. PMC2940266, F2
Candidate Homo sapiens genes, from OCR of the figure and alias matching: PTEN, BAD, APC, CTNNB1, MDM2, GSK3B

Caption: The PTEN regulated PI3K/AKT signaling cross talks with several other signaling pathways. These pathways include the Wnt signaling pathway, the energy signaling pathway, as well as p53 signaling. Through inhibiting GSK3β, activation of AKT leads to the stabilization of β-catenin, a critical factor in Wnt signaling. PI3K/AKT signal also cross talks with energy signaling pathway at TSC. Whereas AKT phophorylates and inhibit TSC, AMPK, a kinase activated in response to an increase in AMP:ATP ratio phosporylates and activates TSC. In addition to its function primarily through AKT in the cytoplasm, nuclear PTEN may have its unique functions. These include direct association with p53, CENP and regulation of rad 51 to control the later stages of the cell cycle and DNA repair mechanisms.
